Cell Envelope Biosynthesis in Escherichia coli ED1a
Subsystem of iECED1_1282, a genome-scale metabolic model of Escherichia coli ED1a. It holds 132 reactions and 49 genes.

- Acetoacetyl-ACP + H+ + NADPH <=> (3R)-3-Hydroxyacyl-[acyl-carrier protein] + NADP+ in the cytosol. 3-oxoacyl-[acyl-carrier-protein] reductase (n-C4:0) (EC 1.1.1.100), encoded by fabG. MetaNetX MNXR94950.
- (3R)-3-Hydroxyacyl-[acyl-carrier protein] => But-2-enoyl-[acyl-carrier protein] + H2O in the cytosol. 3-hydroxyacyl-[acyl-carrier-protein] dehydratase (n-C4:0) (EC 4.2.1.58), encoded by fabA or fabZ. MetaNetX MNXR94885.
- But-2-enoyl-[acyl-carrier protein] + H+ + NADH => Butyryl-ACP (n-C4:0ACP) + NAD+ in the cytosol. Enoyl-[acyl-carrier-protein] reductase (NADH) (n-C4:0) (EC 2.3.1.-), encoded by fabI. MetaNetX MNXR97863.
- Butyryl-ACP (n-C4:0ACP) + H+ + Malonyl-[acyl-carrier protein] => 3-Oxohexanoyl-[acyl-carrier protein] + Acyl carrier protein + CO2 in the cytosol. 3-oxoacyl-[acyl-carrier-protein] synthase (n-C6:0) (EC 2.3.1.86), encoded by fabF or fabB. MetaNetX MNXR94963.
- 3-Oxohexanoyl-[acyl-carrier protein] + H+ + NADPH <=> (R)-3-Hydroxyhexanoyl-[acyl-carrier protein] + NADP+ in the cytosol. 3-oxoacyl-[acyl-carrier-protein] reductase (n-C6:0) (EC 2.3.1.86, 2.3.1.-, 2.3.1.85, 1.1.1.100), encoded by fabG. KEGG R04953; MetaNetX MNXR94952.
- (R)-3-Hydroxyhexanoyl-[acyl-carrier protein] => H2O + Trans-Hex-2-enoyl-[acyl-carrier protein] in the cytosol. 3-hydroxyacyl-[acyl-carrier-protein] dehydratase (n-C6:0) (EC 2.3.1.85, 4.2.1.58, 2.3.1.86, 4.2.1.59, 2.3.1.-), encoded by fabA or fabZ. KEGG R04954; MetaNetX MNXR94887.
- H+ + NADH + Trans-Hex-2-enoyl-[acyl-carrier protein] => Hexanoyl-ACP (n-C6:0ACP) + NAD+ in the cytosol. Enoyl-[acyl-carrier-protein] reductase (NADH) (n-C6:0) (EC 2.3.1.-), encoded by fabI. MetaNetX MNXR97865.
- H+ + Hexanoyl-ACP (n-C6:0ACP) + Malonyl-[acyl-carrier protein] => 3-Oxooctanoyl-[acyl-carrier protein] + Acyl carrier protein + CO2 in the cytosol. 3-oxoacyl-[acyl-carrier-protein] synthase (n-C8:0) (EC 2.3.1.86), encoded by fabB or fabF. MetaNetX MNXR94964.
- 3-Oxooctanoyl-[acyl-carrier protein] + H+ + NADPH <=> (R)-3-Hydroxyoctanoyl-[acyl-carrier protein] + NADP+ in the cytosol. 3-oxoacyl-[acyl-carrier-protein] reductase (n-C8:0) (EC 2.3.1.86, 2.3.1.-, 2.3.1.85, 1.1.1.100), encoded by fabG. KEGG R04536; MetaNetX MNXR94953.
- (R)-3-Hydroxyoctanoyl-[acyl-carrier protein] => H2O + Trans-Oct-2-enoyl-[acyl-carrier protein] in the cytosol. 3-hydroxyacyl-[acyl-carrier-protein] dehydratase (n-C8:0) (EC 2.3.1.85, 4.2.1.58, 2.3.1.86, 4.2.1.61, 4.2.1.59, 2.3.1.-), encoded by fabA or fabZ. KEGG R04537; MetaNetX MNXR94888.
- H+ + NADH + Trans-Oct-2-enoyl-[acyl-carrier protein] => NAD+ + Octanoyl-ACP (n-C8:0ACP) in the cytosol. Enoyl-[acyl-carrier-protein] reductase (NADH) (n-C8:0) (EC 2.3.1.-), encoded by fabI. MetaNetX MNXR97867.
- H+ + Malonyl-[acyl-carrier protein] + Octanoyl-ACP (n-C8:0ACP) => 3-Oxodecanoyl-[acyl-carrier protein] + Acyl carrier protein + CO2 in the cytosol. 3-oxoacyl-[acyl-carrier-protein] synthase (n-C10:0) (EC 2.3.1.86), encoded by fabB or fabF. MetaNetX MNXR94954.
- 3-Oxodecanoyl-[acyl-carrier protein] + H+ + NADPH <=> (R)-3-Hydroxydecanoyl-[acyl-carrier protein] + NADP+ in the cytosol. 3-oxoacyl-[acyl-carrier-protein] reductase (n-C10:0) (EC 2.3.1.86, 2.3.1.-, 2.3.1.85, 1.1.1.100), encoded by fabG. KEGG R04534; MetaNetX MNXR94941.
- (R)-3-Hydroxydecanoyl-[acyl-carrier protein] => H2O + Trans-Dec-2-enoyl-[acyl-carrier protein] in the cytosol. 3-hydroxyacyl-[acyl-carrier-protein] dehydratase (n-C10:0) (EC 2.3.1.85, 4.2.1.58, 4.2.1.60, 2.3.1.86, 4.2.1.61, 4.2.1.59, 2.3.1.-), encoded by fabA or fabZ. KEGG R04535; MetaNetX MNXR94876.
- H+ + NADH + Trans-Dec-2-enoyl-[acyl-carrier protein] => Decanoyl-ACP (n-C10:0ACP) + NAD+ in the cytosol. Enoyl-[acyl-carrier-protein] reductase (NADH) (n-C10:0) (EC 2.3.1.-), encoded by fabI. MetaNetX MNXR97845.
- Decanoyl-ACP (n-C10:0ACP) + H+ + Malonyl-[acyl-carrier protein] => 3-Oxododecanoyl-[acyl-carrier protein] + Acyl carrier protein + CO2 in the cytosol. 3-oxoacyl-[acyl-carrier-protein] synthase (n-C12:0) (EC 2.3.1.86), encoded by fabF or fabB. MetaNetX MNXR94955.
- 3-Oxododecanoyl-[acyl-carrier protein] + H+ + NADPH <=> (R)-3-Hydroxydodecanoyl-[acyl-carrier protein] + NADP+ in the cytosol. 3-oxoacyl-[acyl-carrier-protein] reductase (n-C12:0) (EC 2.3.1.86, 2.3.1.-, 2.3.1.85, 1.1.1.100), encoded by fabG. KEGG R04964; MetaNetX MNXR94942.
- (R)-3-Hydroxydodecanoyl-[acyl-carrier protein] => H2O + Trans-Dodec-2-enoyl-[acyl-carrier protein] in the cytosol. 3-hydroxyacyl-[acyl-carrier-protein] dehydratase (n-C12:0) (EC 2.3.1.85, 4.2.1.58, 4.2.1.60, 2.3.1.86, 4.2.1.61, 4.2.1.59, 2.3.1.-), encoded by fabZ or fabA. KEGG R04965; MetaNetX MNXR94877.
- H+ + NADH + Trans-Dodec-2-enoyl-[acyl-carrier protein] => Dodecanoyl-ACP (n-C12:0ACP) + NAD+ in the cytosol. Enoyl-[acyl-carrier-protein] reductase (NADH) (n-C12:0) (EC 2.3.1.-), encoded by fabI. MetaNetX MNXR97847.
- Dodecanoyl-ACP (n-C12:0ACP) + H+ + Malonyl-[acyl-carrier protein] => 3-Oxotetradecanoyl-[acyl-carrier protein] + Acyl carrier protein + CO2 in the cytosol. 3-oxoacyl-[acyl-carrier-protein] synthase (n-C14:0) (EC 2.3.1.86), encoded by fabB or fabF. MetaNetX MNXR94957.
- 3-Oxotetradecanoyl-[acyl-carrier protein] + H+ + NADPH <=> (R)-3-Hydroxytetradecanoyl-[acyl-carrier protein] + NADP+ in the cytosol. 3-oxoacyl-[acyl-carrier-protein] reductase (n-C14:0) (EC 2.3.1.86, 2.3.1.-, 2.3.1.85, 1.1.1.100), encoded by fabG. KEGG R04566; MetaNetX MNXR94944.
- (R)-3-Hydroxytetradecanoyl-[acyl-carrier protein] => H2O + Trans-Tetradec-2-enoyl-[acyl-carrier protein] in the cytosol. 3-hydroxyacyl-[acyl-carrier-protein] dehydratase (n-C14:0) (EC 2.3.1.85, 2.3.1.86, 4.2.1.61, 4.2.1.59, 2.3.1.-), encoded by fabA or fabZ. KEGG R04568; MetaNetX MNXR94879.
- H+ + NADH + Trans-Tetradec-2-enoyl-[acyl-carrier protein] => Myristoyl-ACP (n-C14:0ACP) + NAD+ in the cytosol. Enoyl-[acyl-carrier-protein] reductase (NADH) (n-C14:0) (EC 2.3.1.-), encoded by fabI. MetaNetX MNXR97851.
- H+ + Malonyl-[acyl-carrier protein] + Myristoyl-ACP (n-C14:0ACP) => 3-Oxohexadecanoyl-[acyl-carrier protein] + Acyl carrier protein + CO2 in the cytosol. 3-oxoacyl-[acyl-carrier-protein] synthase (n-C16:0) (EC 2.3.1.86), encoded by fabB or fabF. MetaNetX MNXR94959.
- 3-Oxohexadecanoyl-[acyl-carrier protein] + H+ + NADPH <=> R-3-hydroxypalmitoyl-[acyl-carrier protein] + NADP+ in the cytosol. 3-oxoacyl-[acyl-carrier-protein] reductase (n-C16:0) (EC 2.3.1.86, 2.3.1.-, 2.3.1.85, 1.1.1.100), encoded by fabG. KEGG R04543; MetaNetX MNXR94946.
- R-3-hydroxypalmitoyl-[acyl-carrier protein] => H2O + Trans-Hexadec-2-enoyl-[acyl-carrier protein] in the cytosol. 3-hydroxyacyl-[acyl-carrier-protein] dehydratase (n-C16:0) (EC 2.3.1.85, 2.3.1.86, 4.2.1.61, 4.2.1.59, 2.3.1.-), encoded by fabA or fabZ. KEGG R04544; MetaNetX MNXR94881.
- H+ + NADH + Trans-Hexadec-2-enoyl-[acyl-carrier protein] => NAD+ + Palmitoyl-ACP (n-C16:0ACP) in the cytosol. Enoyl-[acyl-carrier-protein] reductase (NADH) (n-C16:0) (EC 1.3.1.9), encoded by fabI. MetaNetX MNXR97855.
- H+ + Malonyl-[acyl-carrier protein] + Palmitoyl-ACP (n-C16:0ACP) => 3-Oxooctadecanoyl-[acyl-carrier protein] + Acyl carrier protein + CO2 in the cytosol. 3-oxoacyl-[acyl-carrier-protein] synthase (n-C18:0) (EC 2.3.1.41), encoded by fabF or fabB. MetaNetX MNXR94961.
- 3-Oxooctadecanoyl-[acyl-carrier protein] + H+ + NADPH <=> (R)-3-Hydroxyoctadecanoyl-[acyl-carrier protein] + NADP+ in the cytosol. 3-oxoacyl-[acyl-carrier-protein] reductase (n-C18:0) (EC 1.1.1.100), encoded by fabG. MetaNetX MNXR94948.
- (R)-3-Hydroxyoctadecanoyl-[acyl-carrier protein] => H2O + Trans-octadec-2-enoyl-[acyl-carrier protein] in the cytosol. 3-hydroxyacyl-[acyl-carrier-protein] dehydratase (n-C18:0) (EC 4.2.1.61, 4.2.1.-, 2.3.1.-), encoded by fabA or fabZ. KEGG R07764; MetaNetX MNXR94883.
- H+ + NADPH + Trans-octadec-2-enoyl-[acyl-carrier protein] => NADP+ + Octadecanoyl-ACP (n-C18:0ACP) in the cytosol. Enoyl-[acyl-carrier-protein] reductase (NADPH) (n-C18:0) (EC 1.3.1.10), encoded by fabI. MetaNetX MNXR97860.
- H+ + NADH + Trans-octadec-2-enoyl-[acyl-carrier protein] => NAD+ + Octadecanoyl-ACP (n-C18:0ACP) in the cytosol. Enoyl-[acyl-carrier-protein] reductase (NADH) (n-C18:0) (EC 1.3.1.9), encoded by fabI. MetaNetX MNXR97859.
- Acyl carrier protein + ATP + Tetradecanoate (n-C14:0) => AMP + Myristoyl-ACP (n-C14:0ACP) + Diphosphate in the cytosol. Acyl-[acyl-carrier-protein] synthetase (n-C14:0) (EC 6.2.1.20), encoded by aas and acpP. MetaNetX MNXR95138.
- H2O + Myristoyl-ACP (n-C14:0ACP) => Acyl carrier protein + H+ + Tetradecanoate (n-C14:0) in the cytosol. Fatty-acyl-ACP hydrolase (EC 3.1.2.14), encoded by acpH. MetaNetX MNXR99089.
- Acyl carrier protein + ATP + Tetradecenoate (n-C14:1) => AMP + Diphosphate + Cis-tetradec-7-enoyl-[acyl-carrier protein] (n-C14:1) in the cytosol. Acyl-[acyl-carrier-protein] synthetase  (n-C14:1) (EC 6.2.1.20), encoded by aas and acpP. MetaNetX MNXR95141.
- H+ + Malonyl-[acyl-carrier protein] + Cis-tetradec-7-enoyl-[acyl-carrier protein] (n-C14:1) => 3-oxo-cis-palm-9-eoyl-[acyl-carrier protein] + Acyl carrier protein + CO2 in the cytosol. 3-oxoacyl-[acyl-carrier-protein] synthase (n-C16:1) (EC 2.3.1.41), encoded by fabB. MetaNetX MNXR94960.
- 3-oxo-cis-palm-9-eoyl-[acyl-carrier protein] + H+ + NADPH => (R)-3-hydroxy-cis-palm-9-eoyl-[acyl-carrier protein] + NADP+ in the cytosol. 3-oxoacyl-[acyl-carrier-protein] reductase (n-C16:1) (EC 1.1.1.100), encoded by fabG. MetaNetX MNXR94947.
- (R)-3-hydroxy-cis-palm-9-eoyl-[acyl-carrier protein] => H2O + Trans-3-cis-9-palmitoleoyl-[acyl-carrier protein] in the cytosol. 3-hydroxyacyl-[acyl-carrier-protein] dehydratase (n-C16:1) (EC 4.2.1.61), encoded by fabZ or fabA. MetaNetX MNXR94882.
- H+ + NADH + Trans-3-cis-9-palmitoleoyl-[acyl-carrier protein] => Cis-hexadec-9-enoyl-[acyl-carrier protein] (n-C16:1) + NAD+ in the cytosol. Enoyl-[acyl-carrier-protein] reductase (NADH) (n-C16:1) (EC 1.3.1.9), encoded by fabI. MetaNetX MNXR97857.
- H+ + Cis-hexadec-9-enoyl-[acyl-carrier protein] (n-C16:1) + Malonyl-[acyl-carrier protein] => 3-oxo-cis-vacc-11-enoyl-[acyl-carrier protein] + Acyl carrier protein + CO2 in the cytosol. 3-oxoacyl-[acyl-carrier-protein] synthase (n-C18:1) (EC 2.3.1.179), encoded by fabF. MetaNetX MNXR94962.
- 3-oxo-cis-vacc-11-enoyl-[acyl-carrier protein] + H+ + NADPH => (R)-3-hydroxy-cis-vacc-11-enoyl-[acyl-carrier protein] + NADP+ in the cytosol. 3-oxoacyl-[acyl-carrier-protein] reductase (n-C18:1) (EC 1.1.1.100), encoded by fabG. MetaNetX MNXR94949.
- (R)-3-hydroxy-cis-vacc-11-enoyl-[acyl-carrier protein] => H2O + Trans-3-cis-11-vacceoyl-[acyl-carrier protein] in the cytosol. 3-hydroxyacyl-[acyl-carrier-protein] dehydratase (n-C18:1) (EC 4.2.1.61), encoded by fabA or fabZ. MetaNetX MNXR94884.
- H+ + NADH + Trans-3-cis-11-vacceoyl-[acyl-carrier protein] => NAD+ + Cis-octadec-11-enoyl-[acyl-carrier protein] (n-C18:1) in the cytosol. Enoyl-[acyl-carrier-protein] reductase (NADH) (n-C18:1) (EC 1.3.1.9), encoded by fabI. MetaNetX MNXR97861.
- H+ + NADPH + Trans-3-cis-11-vacceoyl-[acyl-carrier protein] => NADP+ + Cis-octadec-11-enoyl-[acyl-carrier protein] (n-C18:1) in the cytosol. Enoyl-[acyl-carrier-protein] reductase (NADPH) (n-C18:1) (EC 1.3.1.10), encoded by fabI. MetaNetX MNXR97862.
- Acyl carrier protein + ATP + Hexadecanoate (n-C16:0) => AMP + Palmitoyl-ACP (n-C16:0ACP) + Diphosphate in the cytosol. Acyl-[acyl-carrier-protein] synthetase  (n-C16:0) (EC 6.2.1.20), encoded by aas and acpP. MetaNetX MNXR95142.
- H2O + Palmitoyl-ACP (n-C16:0ACP) => Acyl carrier protein + H+ + Hexadecanoate (n-C16:0) in the cytosol. Fatty-acyl-ACP hydrolase (EC 3.1.2.14), encoded by acpH. MetaNetX MNXR99097.
- Acyl carrier protein + ATP + Hexadecenoate (n-C16:1) => AMP + Cis-hexadec-9-enoyl-[acyl-carrier protein] (n-C16:1) + Diphosphate in the cytosol. Acyl-[acyl-carrier-protein] synthetase  (n-C16:1), encoded by aas and acpP. MetaNetX MNXR95143.
- H2O + Cis-hexadec-9-enoyl-[acyl-carrier protein] (n-C16:1) => Acyl carrier protein + H+ + Hexadecenoate (n-C16:1) in the cytosol. Fatty-acyl-ACP hydrolase (EC 3.1.2.14), encoded by acpH. MetaNetX MNXR99103.
- Acyl carrier protein + ATP + Octadecenoate (n-C18:1) => AMP + Cis-octadec-11-enoyl-[acyl-carrier protein] (n-C18:1) + Diphosphate in the cytosol. Acyl-[acyl-carrier-protein] synthetase  (n-C18:1), encoded by aas and acpP. MetaNetX MNXR95144.
- Acyl carrier protein + ATP + Octadecanoate (n-C18:0) => AMP + Octadecanoyl-ACP (n-C18:0ACP) + Diphosphate in the cytosol. Acyl-[acyl-carrier-protein] synthetase  (n-C18:0) (EC 6.2.1.20), encoded by aas and acpP. MetaNetX MNXR95145.
- Acyl carrier protein + ATP + Dodecanoate (n-C12:0) => AMP + Dodecanoyl-ACP (n-C12:0ACP) + Diphosphate in the cytosol. Acyl-[acyl-carrier-protein] synthetase  (n-C12:0) (EC 6.2.1.), encoded by aas and acpP. MetaNetX MNXR95146.
- Dodecanoyl-ACP (n-C12:0ACP) + H2O => Acyl carrier protein + Dodecanoate (n-C12:0) + H+ in the cytosol. Fatty-acyl-ACP hydrolase (EC 3.1.2.21), encoded by acpH. MetaNetX MNXR99087.
- Acyl carrier protein + ATP + Decanoate (n-C10:0) => AMP + Decanoyl-ACP (n-C10:0ACP) + Diphosphate in the cytosol. Acyl-[acyl-carrier-protein] synthetase  (n-C10:0) (EC 6.2.1.20), encoded by aas and acpP. MetaNetX MNXR95147.
- Decanoyl-ACP (n-C10:0ACP) + H2O => Acyl carrier protein + Decanoate (n-C10:0) + H+ in the cytosol. Fatty-acyl-ACP hydrolase (EC 3.1.2.21), encoded by acpH. MetaNetX MNXR99086.
- Acyl carrier protein + ATP + Octanoate (n-C8:0) => AMP + Octanoyl-ACP (n-C8:0ACP) + Diphosphate in the cytosol. Acyl-[acyl-carrier-protein] synthetase  (n-C8:0) (EC 6.2.1.), encoded by aas and acpP. MetaNetX MNXR95148.
- H2O + Octanoyl-ACP (n-C8:0ACP) => Acyl carrier protein + H+ + Octanoate (n-C8:0) in the cytosol. Fatty-acyl-ACP hydrolase (EC 3.1.2.21), encoded by acpH. MetaNetX MNXR99125.
- H+ + NADPH + Trans-3-cis-9-palmitoleoyl-[acyl-carrier protein] => Cis-hexadec-9-enoyl-[acyl-carrier protein] (n-C16:1) + NADP+ in the cytosol. Enoyl-[acyl-carrier-protein] reductase (NADPH) (n-C16:1) (EC 1.3.1.10), encoded by fabI. MetaNetX MNXR97858.
- H2O + Cis-tetradec-7-enoyl-[acyl-carrier protein] (n-C14:1) => Acyl carrier protein + H+ + Tetradecenoate (n-C14:1) in the cytosol. Fatty-acyl-ACP hydrolase (EC 3.1.2.14), encoded by acpH. MetaNetX MNXR99093.
- H+ + NADPH + Trans-Hexadec-2-enoyl-[acyl-carrier protein] => NADP+ + Palmitoyl-ACP (n-C16:0ACP) in the cytosol. Enoyl-[acyl-carrier-protein] reductase (NADPH) (n-C16:0) (EC 1.3.1.10), encoded by fabI. MetaNetX MNXR97856.
- H+ + NADPH + Trans-Tetradec-2-enoyl-[acyl-carrier protein] => Myristoyl-ACP (n-C14:0ACP) + NADP+ in the cytosol. Enoyl-[acyl-carrier-protein] reductase (NADPH) (n-C14:0) (EC 2.3.1.86), encoded by fabI. MetaNetX MNXR97852.
- H+ + NADPH + Trans-Dodec-2-enoyl-[acyl-carrier protein] => Dodecanoyl-ACP (n-C12:0ACP) + NADP+ in the cytosol. Enoyl-[acyl-carrier-protein] reductase (NADPH) (n-C12:0) (EC 2.3.1.86), encoded by fabI. MetaNetX MNXR97848.
- H+ + NADPH + Trans-Dec-2-enoyl-[acyl-carrier protein] => Decanoyl-ACP (n-C10:0ACP) + NADP+ in the cytosol. Enoyl-[acyl-carrier-protein] reductase (NADPH) (n-C10:0) (EC 2.3.1.86), encoded by fabI. MetaNetX MNXR97846.
- Trans-Dec-2-enoyl-[acyl-carrier protein] <=> Cis-dec-3-enoyl-[acyl-carrier protein] (n-C10:1) in the cytosol. Trans-2-decenoyl-ACP isomerase, encoded by fabA. MetaNetX MNXR104659.
- Cis-dec-3-enoyl-[acyl-carrier protein] (n-C10:1) + H+ + Malonyl-[acyl-carrier protein] => 3-oxo-cis-dodec-5-enoyl-[acyl-carrier protein] + Acyl carrier protein + CO2 in the cytosol. 3-oxoacyl-[acyl-carrier-protein] synthase (n-C12:1) (EC 2.3.1.41), encoded by fabB. MetaNetX MNXR94956.
- 3-oxo-cis-dodec-5-enoyl-[acyl-carrier protein] + H+ + NADPH => (R)-3-hydroxy-cis-dodec-5-enoyl-[acyl-carrier protein] + NADP+ in the cytosol. 3-oxoacyl-[acyl-carrier-protein] reductase (n-C12:1) (EC 1.1.1.100), encoded by fabG. MetaNetX MNXR94943.
- (R)-3-hydroxy-cis-dodec-5-enoyl-[acyl-carrier protein] => H2O + Trans-3-cis-5-dodecenoyl-[acyl-carrier protein] in the cytosol. 3-hydroxyacyl-[acyl-carrier-protein] dehydratase (n-C12:1) (EC 4.2.1.61), encoded by fabZ or fabA. MetaNetX MNXR94878.
- H+ + NADH + Trans-3-cis-5-dodecenoyl-[acyl-carrier protein] => Cis-dodec-5-enoyl-[acyl-carrier protein] (n-C12:1) + NAD+ in the cytosol. Enoyl-[acyl-carrier-protein] reductase (NADH) (n-C12:1) (EC 1.3.1.9), encoded by fabI. MetaNetX MNXR97849.
- Cis-dodec-5-enoyl-[acyl-carrier protein] (n-C12:1) + H+ + Malonyl-[acyl-carrier protein] => 3-oxo-cis-myristol-7-eoyl-[acyl-carrier protein] + Acyl carrier protein + CO2 in the cytosol. 3-oxoacyl-[acyl-carrier-protein] synthase (n-C14:1) (EC 2.3.1.41), encoded by fabB. MetaNetX MNXR94958.
- 3-oxo-cis-myristol-7-eoyl-[acyl-carrier protein] + H+ + NADPH => (R)-3-hydroxy-cis-myristol-7-eoyl-[acyl-carrier protein] + NADP+ in the cytosol. 3-oxoacyl-[acyl-carrier-protein] reductase (n-C14:1) (EC 1.1.1.100), encoded by fabG. MetaNetX MNXR94945.
- (R)-3-hydroxy-cis-myristol-7-eoyl-[acyl-carrier protein] => H2O + Trans-3-cis-7-myristoleoyl-[acyl-carrier protein] in the cytosol. 3-hydroxyacyl-[acyl-carrier-protein] dehydratase (n-C14:1) (EC 4.2.1.61), encoded by fabA or fabZ. MetaNetX MNXR94880.
- H+ + NADH + Trans-3-cis-7-myristoleoyl-[acyl-carrier protein] => NAD+ + Cis-tetradec-7-enoyl-[acyl-carrier protein] (n-C14:1) in the cytosol. Enoyl-[acyl-carrier-protein] reductase (NADH) (n-C14:1) (EC 1.3.1.9), encoded by fabI. MetaNetX MNXR97853.
- H+ + NADPH + Trans-3-cis-7-myristoleoyl-[acyl-carrier protein] => NADP+ + Cis-tetradec-7-enoyl-[acyl-carrier protein] (n-C14:1) in the cytosol. Enoyl-[acyl-carrier-protein] reductase (NADPH) (n-C14:1) (EC 1.3.1.10), encoded by fabI. MetaNetX MNXR97854.
- H+ + NADPH + Trans-3-cis-5-dodecenoyl-[acyl-carrier protein] => Cis-dodec-5-enoyl-[acyl-carrier protein] (n-C12:1) + NADP+ in the cytosol. Enoyl-[acyl-carrier-protein] reductase (NADPH) (n-C12:1) (EC 1.3.1.10), encoded by fabI. MetaNetX MNXR97850.
- H+ + NADPH + Trans-Oct-2-enoyl-[acyl-carrier protein] => NADP+ + Octanoyl-ACP (n-C8:0ACP) in the cytosol. Enoyl-[acyl-carrier-protein] reductase (NADPH) (n-C8:0) (EC 2.3.1.86), encoded by fabI. MetaNetX MNXR97868.
- H+ + NADPH + Trans-Hex-2-enoyl-[acyl-carrier protein] => Hexanoyl-ACP (n-C6:0ACP) + NADP+ in the cytosol. Enoyl-[acyl-carrier-protein] reductase (NADPH) (n-C6:0) (EC 2.3.1.86), encoded by fabI. MetaNetX MNXR97866.
- But-2-enoyl-[acyl-carrier protein] + H+ + NADPH => Butyryl-ACP (n-C4:0ACP) + NADP+ in the cytosol. Enoyl-[acyl-carrier-protein] reductase (NADPH) (n-C4:0) (EC 2.3.1.86), encoded by fabI. MetaNetX MNXR97864.
- 2 D-Alanine + ATP <=> ADP + D-Alanyl-D-alanine + H+ + Phosphate in the cytosol. D-alanine-D-alanine ligase (reversible) (EC 6.3.2.4), encoded by ddlA or ddlB. Rhea 11226, 11224; KEGG R01150; MetaNetX MNXR95678.
- D-Alanyl-D-alanine + ATP + UDP-N-acetylmuramoyl-L-alanyl-D-gamma-glutamyl-meso-2,6-diaminopimelate => ADP + H+ + Phosphate + UDP-N-acetylmuramoyl-L-alanyl-D-glutamyl-meso-2,6-diaminopimeloyl-D-alanyl-D-alanine in the cytosol. UDP-N-acetylmuramoyl-L-alanyl-D-glutamyl-meso-2,6-diaminopimeloyl-D-alanyl-D-alanine synthetase (EC 6.3.2.10), encoded by murF. MetaNetX MNXR105094.
- Undecaprenyl phosphate + UDP-N-acetylmuramoyl-L-alanyl-D-glutamyl-meso-2,6-diaminopimeloyl-D-alanyl-D-alanine => Undecaprenyl-diphospho-N-acetylmuramoyl-L-alanyl-D-glutamyl-meso-2,6-diaminopimeloyl-D-alanyl-D-alanine + UMP in the cytosol. Phospho-N-acetylmuramoyl-pentapeptide-transferase (meso-2,6-diaminopimelate) (EC 2.7.8.13), encoded by mraY. MetaNetX MNXR102373.
- UDP-N-acetyl-D-glucosamine + Undecaprenyl-diphospho-N-acetylmuramoyl-L-alanyl-D-glutamyl-meso-2,6-diaminopimeloyl-D-alanyl-D-alanine => H+ + Undecaprenyl-diphospho-N-acetylmuramoyl-(N-acetylglucosamine)-L-ala-D-glu-meso-2,6-diaminopimeloyl-D-ala-D-ala + UDP in the cytosol. UDP-N-acetylglucosamine-N-acetylmuramyl-(pentapeptide)pyrophosphoryl-undecaprenol N-acetylglucosamine transferase (EC 2.4.1.227), encoded by murG. Rhea 31228, 31227; KEGG R05032, R06174; MetaNetX MNXR139325.
- ATP [cytosol] + CoA [cytosol] + Decanoate (n-C10:0) [periplasm] + H+ [periplasm] => AMP [cytosol] + Decanoyl-CoA (n-C10:0CoA) [cytosol] + H+ [cytosol] + Diphosphate [cytosol]. Fatty-acid-CoA ligase (decanoate transport via vectoral Co-A coupling), encoded by fadD or ydiD. MetaNetX MNXR99142.
- Decanoyl-CoA (n-C10:0CoA) + H2O => CoA + Decanoate (n-C10:0) + H+ in the cytosol. Fatty-acid-CoA thioesterase (decanoate) (EC 3.1.2.2), encoded by tesB. MetaNetX MNXR99127.
- ATP [cytosol] + CoA [cytosol] + Dodecanoate (n-C12:0) [periplasm] + H+ [periplasm] => AMP [cytosol] + Dodecanoyl-CoA (n-C12:0CoA) [cytosol] + H+ [cytosol] + Diphosphate [cytosol]. Fatty-acid-CoA ligase (dodecanoate transport via vectoral Co-A coupling), encoded by ydiD or fadD. MetaNetX MNXR99144.
- Dodecanoyl-CoA (n-C12:0CoA) + H2O => CoA + Dodecanoate (n-C12:0) + H+ in the cytosol. Fatty-acid-CoA thioesterase (dodecanoate) (EC 3.1.2.2), encoded by tesB. MetaNetX MNXR99128.
- ATP [cytosol] + CoA [cytosol] + H+ [periplasm] + Tetradecanoate (n-C14:0) [periplasm] => AMP [cytosol] + H+ [cytosol] + Diphosphate [cytosol] + Tetradecanoyl-CoA (n-C14:0CoA) [cytosol]. Fatty-acid-CoA ligase (tetradecanoate transport via vectoral Co-A coupling), encoded by ydiD or fadD. MetaNetX MNXR99147.
- H2O + Tetradecanoyl-CoA (n-C14:0CoA) => CoA + H+ + Tetradecanoate (n-C14:0) in the cytosol. Fatty-acid-CoA thioesterase (tetradecanoate) (EC 3.1.2.2), encoded by tesB. MetaNetX MNXR99129.
- ATP [cytosol] + CoA [cytosol] + H+ [periplasm] + Tetradecenoate (n-C14:1) [periplasm] => AMP [cytosol] + H+ [cytosol] + Diphosphate [cytosol] + Tetradecenoyl-CoA (n-C14:1CoA) [cytosol]. Fatty-acid-CoA ligase (tetradecenoate transport via vectoral Co-A coupling), encoded by ydiD or fadD. MetaNetX MNXR99149.
- H2O + Tetradecenoyl-CoA (n-C14:1CoA) => CoA + H+ + Tetradecenoate (n-C14:1) in the cytosol. Fatty-acid-CoA thioesterase (tetradecenoate), encoded by tesB. MetaNetX MNXR99130.
- ATP [cytosol] + CoA [cytosol] + H+ [periplasm] + Hexadecanoate (n-C16:0) [periplasm] => AMP [cytosol] + H+ [cytosol] + Palmitoyl-CoA (n-C16:0CoA) [cytosol] + Diphosphate [cytosol]. Fatty-acid-CoA ligase (hexadecanoate transport via vectoral Co-A coupling), encoded by ydiD or fadD. Rhea 51716, 51719; MetaNetX MNXR99155.
- H2O + Palmitoyl-CoA (n-C16:0CoA) => CoA + H+ + Hexadecanoate (n-C16:0) in the cytosol. Fatty-acid-CoA thioesterase (hexadecanoate) (EC 3.1.2.22, 3.1.2.2), encoded by tesB. Rhea 16648, 16645; KEGG R01274; MetaNetX MNXR99131.
- ATP [cytosol] + CoA [cytosol] + H+ [periplasm] + Hexadecenoate (n-C16:1) [periplasm] => AMP [cytosol] + H+ [cytosol] + Hexadecenoyl-CoA (n-C16:1CoA) [cytosol] + Diphosphate [cytosol]. Fatty-acid-CoA ligase (hexadecenoate transport via vectoral Co-A coupling), encoded by fadD or ydiD. MetaNetX MNXR99158.
- H2O + Hexadecenoyl-CoA (n-C16:1CoA) => CoA + H+ + Hexadecenoate (n-C16:1) in the cytosol. Fatty-acid-CoA thioesterase (hexadecenoate), encoded by tesB. MetaNetX MNXR99132.
- ATP [cytosol] + CoA [cytosol] + H+ [periplasm] + Octadecanoate (n-C18:0) [periplasm] => AMP [cytosol] + H+ [cytosol] + Diphosphate [cytosol] + Stearoyl-CoA (n-C18:0CoA) [cytosol]. Fatty-acid-CoA ligase (octadecanoate transport via vectoral Co-A coupling), encoded by ydiD or fadD. Rhea 51723, 51720; MetaNetX MNXR99167.
- H2O + Stearoyl-CoA (n-C18:0CoA) => CoA + H+ + Octadecanoate (n-C18:0) in the cytosol. Fatty-acid-CoA thioesterase (octadecanoate) (EC 3.1.2.2), encoded by tesB. Rhea 30142, 30140; KEGG R08174; MetaNetX MNXR99133.
- ATP [cytosol] + CoA [cytosol] + H+ [periplasm] + Octadecenoate (n-C18:1) [periplasm] => AMP [cytosol] + H+ [cytosol] + Octadecenoyl-CoA (n-C18:1CoA) [cytosol] + Diphosphate [cytosol]. Fatty-acid-CoA ligase (octadecenoate transport via vectoral Co-A coupling), encoded by fadD or ydiD. MetaNetX MNXR99173.
- H2O + Octadecenoyl-CoA (n-C18:1CoA) => CoA + H+ + Octadecenoate (n-C18:1) in the cytosol. Fatty-acid-CoA thioesterase (octadecenoate), encoded by tesB. MetaNetX MNXR99134.
- ATP [cytosol] + CoA [cytosol] + H+ [periplasm] + Hexanoate (n-C6:0) [periplasm] => AMP [cytosol] + H+ [cytosol] + Hexanoyl-CoA (n-C6:0CoA) [cytosol] + Diphosphate [cytosol]. Fatty-acid-CoA ligase (hexanoate transport via vectoral Co-A coupling), encoded by fadD or ydiD. MetaNetX MNXR99204.
- H2O + Hexanoyl-CoA (n-C6:0CoA) => CoA + H+ + Hexanoate (n-C6:0) in the cytosol. Fatty-acid-CoA thioesterase (hexanoate), encoded by tesB. MetaNetX MNXR99139.
- ATP [cytosol] + CoA [cytosol] + H+ [periplasm] + Octanoate (n-C8:0) [periplasm] => AMP [cytosol] + H+ [cytosol] + Octanoyl-CoA (n-C8:0CoA) [cytosol] + Diphosphate [cytosol]. Fatty-acid-CoA ligase (octanoate transport via vectoral Co-A coupling), encoded by fadD or ydiD. Rhea 51824, 51825; MetaNetX MNXR99206.
- H2O + Octanoyl-CoA (n-C8:0CoA) => CoA + H+ + Octanoate (n-C8:0) in the cytosol. Fatty-acid-CoA thioesterase (octanoate), encoded by tesB. Rhea 30143, 30144; MetaNetX MNXR99140.
- Ethanolamine => Acetaldehyde + Ammonium in the cytosol. Ethanolamine ammonia-lyase (EC 4.3.1.7), encoded by eutC and eutB. Rhea 15313, 15314; KEGG R00749; MetaNetX MNXR97968.
- Acetyl-CoA + D-Glucosamine 1-phosphate => N-Acetyl-D-glucosamine 1-phosphate + CoA + H+ in the cytosol. Glucosamine-1-phosphate N-acetyltransferase (EC 2.3.1.4, 2.3.1.157), encoded by glmU. MetaNetX MNXR99841.
- N-Acetyl-D-glucosamine 1-phosphate + H+ + UTP => Diphosphate + UDP-N-acetyl-D-glucosamine in the cytosol. UDP-N-acetylglucosamine diphosphorylase (EC 2.7.7.23), encoded by glmU. MetaNetX MNXR105033.
- UDP-N-acetyl-D-glucosamine + Undecaprenyl phosphate => UMP + Undecaprenyl diphospho N-acetyl-glucosamine in the cytosol. UDP-N-acetylglucosamine:undecaprenylphosphate N-acetylglucosamine -1-phosphate transferase, encoded by rfe. MetaNetX MNXR95251.
- UDP-N-acetyl-D-mannosaminouronate + Undecaprenyl diphospho N-acetyl-glucosamine => H+ + UDP + Undecaprenyl-diphospho-N-acetylglucosamine-N-acetylmannosaminuronate in the cytosol. UDP-N-acetyl-D-mannosaminuronic acid transferase (EC 2.4.1.180), encoded by rffM. Rhea 28367, 28369; KEGG R04477; MetaNetX MNXR95274.
- DTDP-4-acetamido-4,6-dideoxy-D-galactose + Undecaprenyl-diphospho-N-acetylglucosamine-N-acetylmannosaminuronate => DTDP + H+ + Undecaprenyl-diphospho N-acetylglucosamine-N-acetylmannosaminuronate-N-acetamido-4,6-dideoxy-D-galactose in the cytosol. DTDP-N-4-acetamido-4,6-dideoxy-D-galactose transferase (EC 2.4.1.325), encoded by rffT. MetaNetX MNXR95151.
- UDP-N-acetyl-D-glucosamine <=> UDP-N-acetyl-D-mannosamine in the cytosol. UDP-N-acetylglucosamine 2-epimerase (EC 5.1.3.14), encoded by rffE. Rhea 17214, 17215; KEGG R00420; MetaNetX MNXR141025.
- H2O + 2 NAD+ + UDP-N-acetyl-D-mannosamine => 3 H+ + 2 NADH + UDP-N-acetyl-D-mannosaminouronate in the cytosol. UDP-N-acetyl-D-mannosamine oxidoreductase (EC 1.1.1.336), encoded by rffD. Rhea 25782, 25780; KEGG R03317; MetaNetX MNXR141283.
- Phosphoenolpyruvate + UDP-N-acetyl-D-glucosamine => Phosphate + UDP-N-acetyl-3-O-(1-carboxyvinyl)-D-glucosamine in the cytosol. UDP-N-acetylglucosamine 1-carboxyvinyltransferase (EC 2.5.1.7), encoded by murA. Rhea 18681, 18682; KEGG R00660; MetaNetX MNXR105032.
- H+ + NADPH + UDP-N-acetyl-3-O-(1-carboxyvinyl)-D-glucosamine => NADP+ + UDP-N-acetylmuramate in the cytosol. UDP-N-acetylenolpyruvoylglucosamine reductase (EC 1.3.1.98), encoded by murB. Rhea 12251, 12250; KEGG R03192; MetaNetX MNXR141027.
- L-Alanine + ATP + UDP-N-acetylmuramate => ADP + H+ + Phosphate + UDP-N-acetylmuramoyl-L-alanine in the cytosol. UDP-N-acetylmuramoyl-L-alanine synthetase (EC 6.3.2.8), encoded by murC. Rhea 23372, 23374; KEGG R03193; MetaNetX MNXR141024.
- ATP + D-Glutamate + UDP-N-acetylmuramoyl-L-alanine => ADP + H+ + Phosphate + UDP-N-acetylmuramoyl-L-alanyl-D-glutamate in the cytosol. UDP-N-acetylmuramoyl-L-alanyl-D-glutamate synthetase (EC 6.3.2.9), encoded by murD. Rhea 16430, 16429; KEGG R02783; MetaNetX MNXR105038.
- Meso-2,6-Diaminoheptanedioate + ATP + UDP-N-acetylmuramoyl-L-alanyl-D-glutamate => ADP + H+ + Phosphate + UDP-N-acetylmuramoyl-L-alanyl-D-gamma-glutamyl-meso-2,6-diaminopimelate in the cytosol. UDP-N-acetylmuramoyl-L-alanyl-D-glutamyl-meso-2,6-diaminopimelate synthetase (EC 6.3.2.13), encoded by murE. MetaNetX MNXR105013.
- DTTP + D-Glucose 1-phosphate + H+ => DTDPglucose + Diphosphate in the cytosol. Glucose-1-phosphate thymidylyltransferase (EC 2.7.7.24), encoded by rffH. Rhea 15226, 15227; KEGG R02328; MetaNetX MNXR99846.
- DTDPglucose => DTDP-4-dehydro-6-deoxy-D-glucose + H2O in the cytosol. DTDPglucose 4,6-dehydratase (EC 4.2.1.46), encoded by rffG. Rhea 17221, 17222; KEGG R06513; MetaNetX MNXR104761.
- DTDP-4-dehydro-6-deoxy-D-glucose + L-Glutamate => 2-Oxoglutarate + DTDP-4-amino-4,6-dideoxy-D-galactose in the cytosol. DTDP-4-amino-4,6-dideoxy-D-glucose transaminase (EC 2.6.1.59), encoded by rffA. Rhea 28633, 28632; KEGG R04438; MetaNetX MNXR104758.
- Acetyl-CoA + DTDP-4-amino-4,6-dideoxy-D-galactose => CoA + DTDP-4-acetamido-4,6-dideoxy-D-galactose + H+ in the cytosol. DTDP-4-amino-4,6-dideoxy-D-glucose acetyltransferase (EC 2.3.1.210), encoded by rffC. Rhea 34445, 34443; KEGG R10142; MetaNetX MNXR104757.
- D-Glucose 1-phosphate + H+ + UTP => Diphosphate + UDPglucose in the cytosol. UTP-glucose-1-phosphate uridylyltransferase (irreversible) (EC 2.7.7.9, 2.7.7.64), encoded by galU. Rhea 19889, 19892; KEGG R00289; MetaNetX MNXR143121.
- H2O + 2 NAD+ + UDPglucose => 3 H+ + 2 NADH + UDP-D-glucuronate in the cytosol. UDPglucose 6-dehydrogenase (EC 1.1.1.22), encoded by ugd. Rhea 23598, 23599; KEGG R00286; MetaNetX MNXR141783.
- D-Glutamate <=> L-Glutamate in the cytosol. Glutamate racemase (EC 5.1.1.3), encoded by murI. Rhea 12813, 12814; KEGG R00260; MetaNetX MNXR100288.
- D-Fructose 6-phosphate + L-Glutamine => D-Glucosamine 6-phosphate + L-Glutamate in the cytosol. Glutamine-fructose-6-phosphate transaminase (EC 2.6.1.16), encoded by glmS. MetaNetX MNXR100107.
- D-Glucosamine 1-phosphate <=> D-Glucosamine 6-phosphate in the cytosol. Phosphoglucosamine mutase (EC 5.4.2.10), encoded by glmM. Rhea 23427, 23425; KEGG R02060; MetaNetX MNXR102526.
- H2O + 1D-myo-Inositol 1-phosphate => Myo-Inositol + Phosphate in the cytosol. Myo-inositol 1-phosphatase (EC 3.1.3.25), encoded by suhB. Rhea 27670, 27671; KEGG R01185; MetaNetX MNXR101570.
- H2O + Undecaprenyl diphosphate => H+ + Phosphate + Undecaprenyl phosphate in the cytosol. Undecaprenyl-diphosphatase, encoded by ybjG or pgpB or bacA. Rhea 17069, 17070; MetaNetX MNXR105042.
- Undecaprenyl phosphate + Uridine 5''-diphospho-{beta}-4-deoxy-4-amino-L-arabinose => Undecaprenyl phosphate-4-amino-4-deoxy-L-arabinose + UDP in the cytosol. Undecaprenyl phosphate 4-amino-4-deoxy L-arabinose synthase, encoded by yfbF. MetaNetX MNXR105134.
- H2O + Undecaprenyl diphosphate => H+ + Phosphate + Undecaprenyl phosphate in the periplasm. Undecaprenyl-diphosphatase (periplasm), encoded by pgpB or bacA or ybjG. Rhea 17069, 17070; MetaNetX MNXR105042.
- GDP-4-dehydro-6-deoxy-D-mannose => GDP-4-oxo-L-fucose in the cytosol. GDP-4-dehydro-6-deoxy-D-mannose epimerase (EC 5), encoded by fcl. MetaNetX MNXR100087.
- GDP-4-oxo-L-fucose + H+ + NADPH => GDP-L-fucose + NADP+ in the cytosol. GDP-4-oxo-L-fucose reductase (EC 1.1.1.271), encoded by fcl. MetaNetX MNXR100393.
- GDP-D-mannose + H2O => GDP + H+ + D-Mannose in the cytosol. GDP-mannose mannosyl hydrolase, encoded by nudD. Rhea 28102, 28104; MetaNetX MNXR100091.
- GDP-D-mannose + H2O => GMP + 2 H+ + D-Mannose 1-phosphate in the cytosol. GDP-mannose phyrophosphatase (EC 3.6.1.-, 3.6.1.21), encoded by yffH. Rhea 27981, 27980; KEGG R00881; MetaNetX MNXR100092.
- GDP + H+ + D-Mannose 1-phosphate => GDP-D-mannose + Phosphate in the cytosol. Mannose-1-phosphate guanylyltransferase (GDP) (EC 2.7.7.22), encoded by cpsB. Rhea 12906, 12908; KEGG R00883; MetaNetX MNXR101376.
- GDP-D-mannose => GDP-4-dehydro-6-deoxy-D-mannose + H2O in the cytosol. GDP-D-mannose dehydratase (EC 4.2.1.47), encoded by gmd. Rhea 23823, 23822; KEGG R00888; MetaNetX MNXR100377.